Glutathione biosynthesis in Stutzerimonas stutzeri (strain A1501) (Pseudomonas stutzeri)

Class: Sulfur metabolism

Sub-pathway: glutathione from L-cysteine and L-glutamate
Step 1 of 2: Glutamate--cysteine ligase, gene gshA (PST_0276), UniProt A4VG81, EC 6.3.2.2
  L-cysteine + L-glutamate + ATP = gamma-L-glutamyl-L-cysteine + ADP + phosphate + H(+) [RHEA:13285]
  Evidence for the pathway: by sequence model
